Possible Homo sapiens genes, matched automatically to the figure's text: SMAD2, TFDP2, SMAD4, MYC, BRCA1, STAG2

Caption: (A) The cell cycle pathway was dysregulated by ncRNAs and coding genes. Only the representative component of this pathway is shown. The hypermthylated genes are marked in red, and the hypomethylated genes are marked in green. The aberrant methylation patterns are labeled on the edge of the rectangle. The experimentally validated miRNA-mediated regulations from TarBase and adjacent lncRNAs with common aberrant methylation patterns were linked. (B) The MAPK signalling pathway. Only the representative component of this pathway is shown. (C) A model illustrating the dysregulated cellular network intertwined by ncRNAs and coding genes, ncRNA and coding genes cooperatively mediate the pathway dysregulation.
Paper: Genome-wide DNA methylome analysis reveals epigenetically dysregulated non-coding RNAs in human breast cancer. Yongsheng Li, et al. Sci Rep. 2015;5:8790. PMC4350105, F7
Pathway figure: Genome-wide DNA methylome analysis reveals epigenetically dysregulated non-coding RNAs in human breast cancer
